# Cask-Cd2ap-Nphs1 complex
Organism: Rattus norvegicus
Source: CORUM 5.0

Subunits:
1. Cask
2. Cd2ap
3. Nphs1